Sfpi1: innate immunity interactions
Curated in InnateDB. Organism: Mus musculus.

- Arg1 interacts with Sfpi1 (physical association; Arg1 dna). chromatin immunoprecipitation assay, macrophage, ascites, PMID 21757649
- CCNB1 interacts with Sfpi1 (physical association; CCNB1 dna). electrophoretic mobility supershift assay, macrophage, ascites, PMID 11359842
- CD40 interacts with Sfpi1 (physical association). electrophoretic mobility supershift assay, macrophage, ascites, PMID 10823830; unspecified method, PMID 10823830
- CTSK physically interacts with Sfpi1 (physical interaction; CTSK dna). electrophoretic mobility shift assay, PMID 15304486
- Cd80 interacts with Sfpi1 (physical association; Cd80 dna). chromatin immunoprecipitation assay, dendritic cell, bone marrow, PMID 21119111
- Cd86 interacts with Sfpi1 (physical association; Cd86 dna). chromatin immunoprecipitation assay, dendritic cell, bone marrow, PMID 21119111
- Cdkn2b interacts with Sfpi1 (physical association; Cdkn2b dna). chromatin immunoprecipitation assays, myeloblast, myelocytic leukemia cell line, PMID 14976051; unspecified method, PMID 14976051; chromatin immunoprecipitation assay, lymphocyte, bone marrow cell line, PMID 21474105
- Cebpa interacts with Sfpi1 (physical association; Cebpa dna, Sfpi1 dna). unspecified method, PMID 12949251; chromatin immunoprecipitation assay, common myeloid progenitor, hematopoietic cell line, PMID 12949251; chromatin immunoprecipitation assay, common myeloid progenitor, hematopoietic cell line, PMID 18026136
- Complex of 291 interactors (physical association; G3bp1 rna, Mug1 rna, Sepsecs rna, Kif24 rna, Rtn3 rna, Tmem210 rna, Bpifb5 rna, Bcas1 rna, Mamld1 rna, 4933411K16Rik rna, Mfge8 rna, Tead3 rna, Cope rna, P4htm rna, Dnttip1 rna, Rab11fip2 rna, Dnajc10 rna, Src rna, Fbxo28 rna, Fstl4 rna, Mrpl15 rna, Zc3h10 rna, Mob3b rna, Mt4 rna, Bdkrb1 rna, Hmox1 rna, 6030452D12Rik rna, Ubr3 rna, Ikbke rna, Ctnna1 rna, Dcaf7 rna, Kndc1 rna, Camk1g rna, Dcaf5 rna, Hira rna, Ranbp2 rna, Kpnb1 rna, Mink1 rna, BC025446 rna, 1700019G17Rik rna, Ddx17 rna, Taar9 rna, Pgf rna, Mapk8ip2 rna, Rps2 rna, Slc25a4 rna, Chid1 rna, Slc25a1 rna, Pycrl rna, Tmprss3 rna, Gm6460 rna, Draxin rna, Tnxb rna, Fus rna, Rangap1 rna, Stk17b rna, Gtpbp6 rna, Fgfr4 rna, Miox rna, 2310061C15Rik rna, Tnrc6c rna, Nlrc5 rna, Epn1 rna, Dlst rna, Neu1 rna, Asb13 rna, Rere rna, Luc7l2 rna, Srsf1 rna, Ccnc rna, Ebf4 rna, Chd4 rna, Mknk2 rna, Hadh rna, Scarf2 rna, 2310036O22Rik rna, Acsf2 rna, Cxcr4 rna, Ddi2 rna, Mtch2 rna, Zfp692 rna, Ifngr2 rna, March6 rna, Rundc3a rna, Snhg3 rna, Kpna2 rna, Sox15 rna, BC005537 rna, Hdac10 rna, Pcsk7 rna, Npm3 rna, Pfkl rna, Gabarap rna, Serpina10 rna, Ddx51 rna, Sdk2 rna, Csnk1g2 rna, Pi4ka rna, Rnf115 rna, Sumo3 rna, Gnpat rna, Masp2 rna, Tbrg4 rna, Vamp2 rna, Sdf2l1 rna, Alg9 rna, Cth rna, Parvg rna, Tssk5 rna, Sh3rf1 rna, Zranb2 rna, Sec24c rna, Recql5 rna, Psmd6 rna, Parl rna, Rsl24d1 rna, Rnf5 rna, Mdn1 rna, Rab4b rna, Rexo1 rna, Thumpd3 rna, Atp13a2 rna, Pou2af1 rna, Timm23 rna, Chd3 rna, Tmbim6 rna, Ifrd2 rna, Srsf5 rna, Gnas rna, Smg5 rna, Hnrnpab rna, Mal rna, Pex19 rna, Srpr rna, Rnf4 rna, Olfr1163 rna, Traf2 rna, Bap1 rna, Aspa rna, Shisa5 rna, Acaca rna, Ddx50 rna, Olfr684 rna, Rbx1 rna, Coq6 rna, Dtnb rna, Eif4g1 rna, Morc2a rna, Opn5 rna, Anapc2 rna, Lrrc33 rna, Rabggtb rna, Pdia6 rna, Tcf3 rna, Glt8d1 rna, Wdr61 rna, Inhbb rna, Adnp2 rna, Ilf3 rna, Ubp1 rna, Ranbp3 rna, R3hdm1 rna, Mcm7 rna, Xrn2 rna, Hiat1 rna, Mcm4 rna, Pa2g4 rna, P2rx4 rna, Dand5 rna, Slc29a1 rna, Elovl1 rna, Ccna2 rna, Rbm38 rna, Dtymk rna, Appbp2 rna, ORF61 rna, Mef2d rna, Mkrn1 rna, Tkt rna, Ddx49 rna, Dgkz rna, Amy1 rna, Nat10 rna, Ankzf1 rna, Cabin1 rna, Ptp4a2 rna, Lactb2 rna, Pml rna, Imp3 rna, Polr2d rna, Bst2 rna, Emd rna, 2010204K13Rik rna, D4Wsu53e rna, Lrrc71 rna, Rcl1 rna, Arhgap23 rna, Ahcy rna, Bhlhe40 rna, Cyb5r1 rna, Bag3 rna, Ivns1abp rna, Lphn1 rna, Ak2 rna, Spcs3 rna, Tug1 rna, Nedd8 rna, B4galt1 rna, Pitpnm2 rna, 2410001C21Rik rna, Actc1 rna, Rasal1 rna, Rnf123 rna, TDPOZ1 rna, 1300001I01Rik rna, Xrcc6bp1 rna, Rer1 rna, Cyb5b rna, Pcnp rna, Stmn1 rna, Nup62 rna, Gna11 rna, Ncapd2 rna, Dpp7 rna, Vipas39 rna, Arfgap1 rna, Cd72 rna, Mll2 rna, Klhdc2 rna, Mll3 rna, Rmnd1 rna, 2810008D09Rik rna, Wdr77 rna, Slc35c2 rna, Tlk2 rna, Pdcd6 rna, Irf3 rna, Rgl2 rna, Rrnad1 rna, Clk1 rna, BC005624 rna, Zcchc17 rna, Fermt3 rna, Dync1li1 rna, Ing4 rna, Ace rna, Mettl22 rna, Tef rna, Dnaja3 rna, Pafah1b3 rna, Pdcd11 rna, Atp2a1 rna, Sall1 rna, Ctsa rna, Atg4d rna, Rbm6 rna, Slc25a12 rna, Psmb7 rna, Dctn2 rna, Ino80 rna, Chtop rna, Fbxl3 rna, Bmi1 rna, Csnk1d rna, Arl1 rna, Clcn4-2 rna, Tuba3a rna, Oxct1 rna, Trim25 rna, Tbc1d23 rna, Pnp rna, Mbtd1 rna, Trim11 rna, Akt3 rna, Kif1c rna, Prpsap1 rna, Smap2 rna, Larp1 rna, Olfr456 rna, Supt4h1 rna, Spata2 rna, Uhrf1bp1l rna, Sae1 rna). rna immunoprecipitation, B cell, spleen, PMID 23553835
- Complex of 3 interactors (physical association). anti bait coimmunoprecipitation, macrophage, ascites, PMID 16707500
- Complex of 3 interactors (physical association; Fcer1a dna). chromatin immunoprecipitation assay, mononuclear cell, bone marrow, PMID 18629488
- Complex of 3 interactors (physical association; IRF8 dna, ISG15 dna). electrophoretic mobility shift assay, PMID 12055236
- Complex of 3 interactors (physical association; Tlr4 dna). chromatin immunoprecipitation assays, macrophage, bone marrow, PMID 16093364
- Complex of 3 interactors (transcriptional regulation; Cdkn2b dna). electrophoretic mobility shift assay, myeloblast, myelocytic leukemia cell line, PMID 14976051
- Complex of 4 interactors (physical association; IRF8 dna, ISG15 dna). electrophoretic mobility shift assay, PMID 12055236
- Complex of 4 interactors (physical association; Sfpi1 dna). anti bait coimmunoprecipitation, bone marrow, PMID 21518930
- Crebbp interacts with Sfpi1 (physical association). two hybrid, PMID 10050886; pull down, PMID 10050886
- Csf1r interacts with Sfpi1 (physical association; Csf1r dna). unspecified method, PMID 16482219; chromatin immunoprecipitation assays, fibroblast, embryonic fibroblast cell line, PMID 19528235
- Cts3 interacts with Sfpi1 (physical association; Cts3 dna). chromatin immunoprecipitation assays, myeloid progenitor cell, PMID 15947094
- Cxcl9 interacts with Sfpi1 (transcriptional regulation; Cxcl9 dna). chromatin immunoprecipitation assay, microglial cell, brain, PMID 20585034
- Dab2 interacts with Sfpi1 (physical association; Dab2 dna). affinity chromatography technology, macrophage, spleen, PMID 11823414
- EMR1 physically interacts with Sfpi1 (physical interaction). electrophoretic mobility shift assay, PMID 15533720
- FES physically interacts with Sfpi1 (physical interaction; FES dna). electrophoretic mobility shift assay, PMID 10196196
- Fgl2 interacts with Sfpi1 (transcriptional regulation; Fgl2 dna). electrophoretic mobility supershift assay, peritoneal macrophage, PMID 16709865; chromatin immunoprecipitation assays, peritoneal macrophage, PMID 16709865
- Gata1 interacts with Sfpi1 (physical association). coimmunoprecipitation, epithelial cell, embryonic kidney cell line, PMID 10364157
- Gata1 physically interacts with Sfpi1 (physical interaction). pull down, PMID 10364157; two hybrid, PMID 20211142
- Gata2 interacts with Sfpi1 (physical association; Gata2 dna, Sfpi1 dna). chromatin immunoprecipitation assay, bone marrow, PMID 21186366
- Gata3 interacts with Sfpi1 (physical association). anti bait coimmunoprecipitation, T-helper 2 cell, PMID 19592658
- IRF4 interacts with Sfpi1 (physical association). electrophoretic mobility shift assay, PMID 10586038
- Il12rb1 interacts with Sfpi1 (physical association). electrophoretic mobility shift assay, macrophage, PMID 15345588
- Il7r interacts with Sfpi1 (physical association; Il7r dna). chromatin immunoprecipitation assays, pre-B cell, bone marrow, PMID 12832394
- Irf4 interacts with Sfpi1 (physical association). anti bait coimmunoprecipitation, T-helper 2 cell, PMID 19592658
- Jun interacts with Sfpi1 (physical association; Sfpi1 dna). chromatin immunoprecipitation assay, common myeloid progenitor, hematopoietic cell line, PMID 18026136
- Jun physically interacts with Sfpi1 (physical interaction). anti tag coimmunoprecipitation, PMID 7648395
- Junb physically interacts with Sfpi1 (physical interaction). anti tag coimmunoprecipitation, PMID 7648395
- Jund physically interacts with Sfpi1 (physical interaction). anti tag coimmunoprecipitation, PMID 7648395
- Ldb1 interacts with Sfpi1 (physical association; Sfpi1 dna). chromatin immunoprecipitation assay, bone marrow, PMID 21186366
- Nono interacts with Sfpi1 (physical association). pull down, PMID 8626664; anti tag coimmunoprecipitation, fibroblast, kidney, PMID 8626664
- Nono physically interacts with Sfpi1 (physical interaction). pull down, PMID 8626664
- Pax5 interacts with Sfpi1 (transcriptional regulation; Pax5 dna). chromatin immunoprecipitation assays, pro-B cell, PMID 19345119
- Pip interacts with Sfpi1 (physical association). electrophoretic mobility shift assay, pre-B-lymphocyte cell line, PMID 11133986
- Ptgds interacts with Sfpi1 (physical association; Ptgds dna). chromatin immunoprecipitation assays, macrophage, bone marrow, PMID 19181746
- SPIB interacts with Sfpi1 (physical association; SPIB dna). pull down, PMID 11342629
- SPIB physically interacts with Sfpi1 (physical interaction). pull down, PMID 10196196
- Sfpi1 interacts with Ccl5 (physical association; Ccl5 dna). electrophoretic mobility supershift assay, macrophage, ascites, PMID 16707500
- Sfpi1 interacts with Cd68 (physical association). chromatin immunoprecipitation assay, macrophage, peritoneal macrophage, PMID 15533720
- Sfpi1 interacts with Cebpb (physical association; Sfpi1 dna). unspecified method, PMID 12949251; chromatin immunoprecipitation assay, common myeloid progenitor, hematopoietic cell line, PMID 18026136
- Sfpi1 interacts with Cela3b (physical association). chromatin immunoprecipitation assay, macrophage, peritoneal macrophage, PMID 15533720
- Sfpi1 interacts with Ciita (physical association; Ciita dna). chromatin immunoprecipitation assay, mast cell, bone marrow, PMID 21321116; chromatin immunoprecipitation assay, mast cell, femur, PMID 26417437
- Sfpi1 interacts with Cst3 (physical association; Cst3 dna). chromatin immunoprecipitation assays, myeloid progenitor cell, PMID 15947094
- Sfpi1 interacts with Emr1 (physical association; Emr1 dna). chromatin immunoprecipitation assay, macrophage, peritoneal macrophage, PMID 15533720
- Sfpi1 interacts with Fcgr2b (physical association; Fcgr2b dna). chromatin immunoprecipitation assay, lymphocyte, bone marrow cell line, PMID 21474105
- Sfpi1 interacts with Fgf10 (physical association; Fgf10 dna). chromatin immunoprecipitation assay, mesenchymal cell, lung, PMID 20861353
- Sfpi1 interacts with Fus (physical association). anti bait coimmunoprecipitation, Friend erythroleukemia cell line, PMID 9478924
- Sfpi1 interacts with Irf8 (physical association). chromatin immunoprecipitation assays, dendritic cell, spleen, PMID 18799728
- Sfpi1 interacts with Irf8 (physical association). coimmunoprecipitation, macrophage, ascites, PMID 21757649
- Sfpi1 interacts with Irf8 (physical association; Irf8 dna). chromatin immunoprecipitation assay, dendritic cell, bone marrow-derived dendritic cell, PMID 20405120
- Sfpi1 interacts with Irf8 (transcriptional regulation). chromatin immunoprecipitation assays, B cell, follicular lymphoma cell, PMID 18799728
- Sfpi1 interacts with Itgax (physical association; Itgax dna). chromatin immunoprecipitation assay, bone marrow, PMID 23284905
- Sfpi1 interacts with Jun (physical association). coimmunoprecipitation, kidney cell line, PMID 19181746; affinity chromatography technology, PMID 19181746
- Sfpi1 interacts with Kcnh6 (physical association; Kcnh6 dna). chromatin immunoprecipitation assay, lymphocyte, bone marrow cell line, PMID 21474105
- Sfpi1 interacts with Lrg1 (physical association; Lrg1 dna). chromatin immunoprecipitation assay, common myeloid progenitor, hematopoietic cell line, PMID 18272588
- Sfpi1 interacts with Myst3 (physical association). anti bait coimmunoprecipitation, liver cell line, PMID 16702405; affinity chromatography technology, PMID 16702405
- Sfpi1 interacts with Ptgs2 (physical association; Ptgs2 dna). chromatin immunoprecipitation assay, macrophage, ascites, PMID 14966110
- Sfpi1 interacts with Tlr9 (physical association; Tlr9 dna). electrophoretic mobility supershift assay, macrophage, ascites, PMID 17360957; electrophoretic mobility shift assay, macrophage, bone marrow, PMID 17360957; chromatin immunoprecipitation assays, macrophage, ascites, PMID 17360957; unspecified method, PMID 17360957
- Sfpi1 interacts with Trim33 (physical association). anti bait coimmunoprecipitation, lymphocyte, bone marrow cell line, PMID 21474105; affinity chromatography technology, PMID 21474105
- Sfpi1 interacts with Wfdc17 (transcriptional regulation; Wfdc17 dna). chromatin immunoprecipitation array, macrophage, ascites, PMID 20709948
- Sfpi1 physically interacts with Cdc42 (physical interaction). electrophoretic mobility shift assay, PMID 15533720
- Sfpi1 physically interacts with Cela3b (physical interaction). electrophoretic mobility shift assay, PMID 15533720
- Sfpi1 physically interacts with Emr1 (physical interaction; Emr1 dna). electrophoretic mobility shift assay, PMID 15533720
- Sfpi1 physically interacts with Fus (physical interaction). pull down, PMID 9478924
- Sfpi1 physically interacts with Il1b (physical interaction). chromatin immunoprecipitation assays, macrophage, ascites, PMID 17283046
- Sfpi1 physically interacts with Irf8 (physical interaction). bimolecular fluorescence complementation, fibroblast, PMID 16183743
- TBP physically interacts with Sfpi1 (physical interaction). pull down, PMID 8434021
- Tal1 interacts with Sfpi1 (physical association; Tal1 dna, Sfpi1 dna). chromatin immunoprecipitation assay, bone marrow, PMID 21186366
- Tlr4 interacts with Sfpi1 (physical association; Tlr4 dna). unspecified method, PMID 18336909; chromatin immunoprecipitation assays, lung, PMID 16093364
- Tnf interacts with Sfpi1 (physical association; Tnf dna). chromatin immunoprecipitation assays, macrophage, ascites, PMID 18802049
- Trem1 physically interacts with Sfpi1 (physical interaction; Sfpi1 as Transcription Factor; Trem1 dna). chromatin immunoprecipitation assays, macrophage, hematopoietic cell, PMID 17634956